SynGO synapse annotation of Lrrk2
GO-CAM causal activity model. Organism: Mus musculus.
Rationale: Fig1 Knockout of LRRK2 causes defects in synaptic vesicle endocytosis Literal "To determine whether this role in endocytosis is contained within the LRRK2 protein, we performed dynamic assays of endocytosis in wildtype and LRRK2-knockout primary striatal neurons by using sypHy, a fusion construct of synaptophysin and super ecliptic pHluorin. These results demonstrate that the role of LRRK2 in synaptic vesicle endocytosis" Fig. 3 Knockout of LRRK2 affects neurotransmission by impairing presynaptic function Literal: " To determine whether knockout of LRRK2 affects neurotransmission, we measured the number of spontaneous excitatory postsynaptic currents (sEPSCs) in wild-type (n519) and LRRK2-knockout (n522) hippocampal neurons: "To determine whether knockout of LRRK2 affects neurotransmission, we measured the number of spontaneous excitatory postsynaptic currents (sEPSCs) in wild-type (n519) and LRRK2-knockout (n522) hippocampal neurons. "These data indicate that LRRK2 modulates synaptic function, as knockout of LRRK2 causes impairment in neurotransmission following the release of the readily releasable pool." Fig. 4 LRRK2 knockout mimics the effects of dynasore treatment Literal "we compared the effect of LRRK2 knockout to the effect of independently blocking endocytosis. To block endocytosis we treated wild-type (control, n515; dynasore, n514) and LRRK2-knockout (control, n512; dynasore, n514) hippocampal neurons with dynasore (40 mM for 5 min, Fig. 4A), a cell-permeable small molecule that is a noncompetitive inhibitor of dynamin 1" "Pretreatment with dynasore abolished the effect of sucrose in wild-type neurons), but did not cause differences in LRRK2 knockout neurons (Fig. 4B).. Experimental description: KO LRRK2 mice and rats cultures were used Literal from M&M: "For the endocytosis assay and electrophysiology experiments, wild-type and homozygous LRRK2-knockout animals were used. "Striatal cultures were generated from E17-19 embryos from wild-type and LRRK2-knockout Long Evans rats"
Gene products: Lrrk2

Annotated activities:
1. activity of Lrrk2 [cell-based assay, confocal microscopy, knockout, patch-clamp recording: PMID 25501810]
   part of: regulation of synaptic vesicle endocytosis (occurs in glutamatergic synapse (part of hippocampal formation)) [PMID 25501810]

2. activity of Lrrk2 [cell-based assay, confocal microscopy, knockout, patch-clamp recording: PMID 25501810]
   part of: regulation of synaptic vesicle endocytosis (occurs in striatum) [PMID 25501810]